phkg1a (ZFIN:ZDB-GENE-061103-385)
Organism: Danio rerio
Type: Gene Ontology causal activity model

Annotated activities:
- phkg1a acts causally upstream of or within angiogenesis [PMID 22179836]